Adaptor related protein complex 1
Organism: Homo sapiens
Source: HGNC, mainclass

Members (8):
- AP1B1, AP1G1, AP1G2, AP1M1, AP1M2, AP1S1, AP1S2, AP1S3